One subsystem of Salb-GEM, a genome-scale metabolic model of Streptomyces albus J1074: 82 reactions and 101 genes.
The model file names no subsystems; reactions are grouped by the subsystem or pathway that their identifiers have in BiGG, VMH, KEGG or MetaCyc, so a group may be only a fragment of its pathway.

1. 3-hydroxy-trans-cinnamate hydroxylase, EC 1.14.13.127
   3-hydroxy-trans-cinnamate + H+ + Nicotinamide adenine dinucleotide - reduced + O2 => 2,3-dihydroxy-trans-cinnamate + H2O + Nicotinamide adenine dinucleotide  (cytoplasm)
   Genes: XNR_1086
   Note: Included by getModelFromHomology

2. 3-(3-hydroxyphenyl)propanoate hydroxylase, EC 1.14.13.127
   3-(3-hydroxyphenyl)propanoate + H+ + Nicotinamide adenine dinucleotide - reduced + O2 => 3-(2,3-dihydroxyphenyl)propanoate + H2O + Nicotinamide adenine dinucleotide  (cytoplasm)
   Genes: XNR_1086
   Note: Included by getModelFromHomology

3. N-acetylmuramate 6-phosphate hydrolase, EC 4.2.1.126
   N-acetylmuramate 6-phosphate + H2O <=> N-Acetyl-D-glucosamine 6-phosphate + D-Lactate  (cytoplasm)
   Genes: XNR_2384
   Note: Included by getModelFromHomology

4. N-acetylglucosamine-6-phosphate deacetylase, EC 3.5.1.25
   N-Acetyl-D-glucosamine 6-phosphate + H2O <=> Acetate + D-Glucosamine 6-phosphate  (cytoplasm)
   Genes: XNR_2407
   Note: Included by getModelFromHomology

5. glucosamine-6-phosphate deaminase, EC 3.5.99.6
   D-Glucosamine 6-phosphate + H2O => D-Fructose 6-phosphate + Ammonium  (cytoplasm)
   Genes: XNR_1569
   Note: Included by getModelFromHomology

6. mannose-6-phosphate isomerase, EC 5.3.1.8
   D-Mannose 6-phosphate <=> D-Fructose 6-phosphate  (cytoplasm)
   Genes: XNR_1910
   Note: Included by getModelFromHomology

7. alcohol dehydrogenase (glycerol), EC 1.1.1.72
   D-Glyceraldehyde + H+ + Nicotinamide adenine dinucleotide - reduced => Glycerol + Nicotinamide adenine dinucleotide  (cytoplasm)
   Genes: XNR_1537 or XNR_3104 or XNR_5598
   Note: Included by getModelFromHomology

8. Glycerol dehydrogenase, EC 1.1.1.6
   Glycerol + Nicotinamide adenine dinucleotide <=> Dihydroxyacetone + H+ + Nicotinamide adenine dinucleotide - reduced  (cytoplasm)
   Genes: XNR_0277
   Note: Included by getModelFromHomology

9. dihydroxyacetone kinase, EC 2.7.1.121
   Dihydroxyacetone + Phosphoenolpyruvate => Dihydroxyacetone phosphate + Pyruvate  (cytoplasm)
   Genes: XNR_4678
   Note: Included by getModelFromHomology

10. L-fuculose-phosphate aldolase;fuculose-1-phosphate aldolase, EC 4.1.2.17
   L-fuculose1-phosphate <=> Dihydroxyacetone phosphate + L-Lactaldehyde  (cytoplasm)
   Genes: XNR_4976
   Note: Included by getModelFromHomology

11. glycerol-3-phosphate dehydrogenase (NADP), EC 1.1.1.94
   Glycerol 3-phosphate + Nicotinamide adenine dinucleotide phosphate <=> Dihydroxyacetone phosphate + H+ + Nicotinamide adenine dinucleotide phosphate - reduced  (cytoplasm)
   Genes: XNR_1248
   Note: Included by getModelFromHomology

12. glycerol kinase, EC 2.7.1.30
   ATP + Glycerol => ADP + Glycerol 3-phosphate + H+  (cytoplasm)
   Genes: XNR_5168 or XNR_5754
   Note: Included by getModelFromHomology

13. aldehyde dehydrogenase (phenylacetaldehyde, NAD), EC 1.2.1.39
   H2O + Nicotinamide adenine dinucleotide + Phenylacetaldehyde => 2 H+ + Nicotinamide adenine dinucleotide - reduced + Phenylacetic acid  (cytoplasm)
   Genes: XNR_0363 or XNR_1178 or XNR_1185 or XNR_3881 or XNR_4007 or XNR_5220
   Note: Included by getModelFromHomology

14. phenylacetate-CoA ligase, EC 6.2.1.30
   ATP + Coenzyme A + Phenylacetic acid => AMP + Phenylacetyl-CoA + Diphosphate  (cytoplasm)
   Genes: XNR_2155
   Note: Included by getModelFromHomology

15. ring 1,2-phenylacetyl-CoA epoxidase (NADPH), EC 1.14.13.149
   H+ + Nicotinamide adenine dinucleotide phosphate - reduced + O2 + Phenylacetyl-CoA => H2O + Nicotinamide adenine dinucleotide phosphate + Ring 1,2-epoxyphenylacetyl-CoA  (cytoplasm)
   Genes: XNR_2161 or (XNR_5886 and XNR_2162 and XNR_2163) or (XNR_5884 and XNR_2164 and XNR_2165)
   Note: Included by getModelFromHomology

16. ring 1,2-epoxyphenylacetyl-CoA isomerase (oxepin-CoA forming), EC 5.3.3.18
   Ring 1,2-epoxyphenylacetyl-CoA <=> 2-oxepin-2(3H)-ylideneacetyl-CoA  (cytoplasm)
   Genes: XNR_1659
   Note: Included by getModelFromHomology

17. Arginine Deiminase, EC 3.5.3.6
   L-Arginine + H2O => L-Citrulline + Ammonium  (cytoplasm)
   Genes: XNR_0803 or XNR_0819
   Note: Included by getModelFromHomology

18. 5-dehydro-2-deoxygluconokinase, EC 2.7.1.92
   ATP + 2-Deoxy-5-keto-D-gluconic acid => ADP + 5-dehydro-2-deoxy-D-gluconate 6-phosphate + H+  (cytoplasm)
   Genes: XNR_4237
   Note: Included by getModelFromHomology

19. 2-dehydro-3-deoxygalactonokinase, EC 2.7.1.178, 2.7.1.58
   2-Dehydro-3-deoxy-D-galactonate + ATP => 2-dehydro-3-deoxy-D-galactonate6-phosphate + ADP + H+  (cytoplasm)
   Genes: XNR_4070
   Note: Included by getModelFromHomology

20. Deoxyribokinase, EC 2.7.1.15
   ATP + Deoxyribose => 2-Deoxy-D-ribose 5-phosphate + ADP + H+  (cytoplasm)
   Genes: XNR_0371
   Note: Included by getModelFromHomology

21. deoxyribose-phosphate aldolase, EC 4.1.2.4
   2-Deoxy-D-ribose 5-phosphate <=> Acetaldehyde + Glyceraldehyde 3-phosphate  (cytoplasm)
   Genes: XNR_4008
   Note: Included by getModelFromHomology

22. aldehyde dehydrogenase (acetaldehyde, NAD), EC 1.2.1.3
   Acetaldehyde + H2O + Nicotinamide adenine dinucleotide => Acetate + 2 H+ + Nicotinamide adenine dinucleotide - reduced  (cytoplasm)
   Genes: XNR_1166 or XNR_1178 or XNR_3418 or XNR_3881 or XNR_4007 or XNR_5220
   Note: Included by getModelFromHomology

23. phosphopentomutase 2 (deoxyribose), EC 5.4.2.7
   2-Deoxy-D-ribose 1-phosphate <=> 2-Deoxy-D-ribose 5-phosphate  (cytoplasm)
   Genes: XNR_5582
   Note: Included by getModelFromHomology

24. D(-)-tartrate dehydratase, EC 4.2.1.81
   D-tartrate => H2O + Oxaloacetate  (cytoplasm)
   Genes: XNR_4134
   Note: Included by getModelFromHomology

25. fructose-1-phosphate kinase, EC 2.7.1.56
   ATP + D-Fructose 1-phosphate => ADP + D-Fructose 1,6-bisphosphate + H+  (cytoplasm)
   Genes: XNR_0027
   Note: Included by getModelFromHomology

26. ATP:alpha-D-galactose 1-phosphotransferase, EC 2.7.1.6
   ATP + alpha-D-Galactose => ADP + alpha-D-Galactose 1-phosphate + H+  (cytoplasm)
   Genes: XNR_2076
   Note: Included by getModelFromHomology

27. UDPglucose--hexose-1-phosphate uridylyltransferase, EC 2.7.7.12
   alpha-D-Galactose 1-phosphate + UDPglucose <=> D-Glucose 1-phosphate + UDPgalactose  (cytoplasm)
   Genes: XNR_2078
   Note: Included by getModelFromHomology

28. Maltodextrin phosphorylase (maltopentaose), EC 2.4.1.1
   Maltopentaose + Phosphate <=> D-Glucose 1-phosphate + Maltotetraose  (cytoplasm)
   Genes: XNR_1392
   Note: Included by getModelFromHomology

29. Maltodextrin phosphorylase (maltohexaose), EC 2.4.1.1
   Maltohexaose + Phosphate <=> D-Glucose 1-phosphate + Maltopentaose  (cytoplasm)
   Genes: XNR_1392
   Note: Included by getModelFromHomology

30. Maltodextrin phosphorylase (maltoheptaose), EC 2.4.1.1
   Maltoheptaose + Phosphate <=> D-Glucose 1-phosphate + Maltohexaose  (cytoplasm)
   Genes: XNR_1392
   Note: Included by getModelFromHomology

31. phosphoglucomutase, EC 5.4.2.2
   D-Glucose 1-phosphate <=> D-Glucose 6-phosphate  (cytoplasm)
   Genes: XNR_5582
   Note: Included by getModelFromHomology

32. alpha,alpha-trehalose-phosphate synthase (UDP-forming), EC 2.4.1.15
   D-Glucose 6-phosphate + UDPglucose <=> H+ + alpha,alpha'-Trehalose 6-phosphate + UDP  (cytoplasm)
   Genes: XNR_2398
   Note: Included by getModelFromHomology

33. trehalose-6-phosphate hydrolase, EC 3.2.1.93
   H2O + alpha,alpha'-Trehalose 6-phosphate => D-Glucose 6-phosphate + D-Glucose  (cytoplasm)
   Genes: XNR_1030 or XNR_4647
   Note: Included by getModelFromHomology

34. D-glucose O-acetyltransferase, EC 2.3.1.79
   Acetyl-CoA + D-Glucose <=> 6-Acetyl-D-glucose + Coenzyme A  (cytoplasm)
   Genes: XNR_5781
   Note: Included by getModelFromHomology

35. xylose isomerase, EC 5.3.1.5
   D-Glucose <=> D-Fructose  (cytoplasm)
   Genes: XNR_0195
   Note: Included by getModelFromHomology

36. hexokinase (D-fructose:ATP), EC 2.7.1.4
   ATP + D-Fructose => ADP + D-Fructose 6-phosphate + H+  (cytoplasm)
   Genes: XNR_0625
   Note: Included by getModelFromHomology

37. B-galactosidase, EC 3.2.1.108, 3.2.1.23
   H2O + Lactose <=> D-Galactose + D-Glucose  (cytoplasm)
   Genes: XNR_0517 or XNR_1682
   Note: Additional reactions based on new genes from KEGG

38. trehalose-phosphatase, EC 3.1.3.12
   H2O + alpha,alpha'-Trehalose 6-phosphate => Phosphate + Trehalose  (cytoplasm)
   Genes: XNR_2399
   Note: Included by getModelFromHomology

39. maltose trehalose isomerase, EC 5.4.99.16
   Trehalose <=> Maltose  (cytoplasm)
   Genes: XNR_1395
   Note: Included by getModelFromHomology

40. Amylomaltase (maltotriose), EC 2.4.1.25
   Maltose + Maltotriose => D-Glucose + Maltotetraose  (cytoplasm)
   Genes: XNR_4294
   Note: Included by getModelFromHomology

41. Amylomaltase (maltotetraose), EC 2.4.1.25
   Maltose + Maltotetraose => D-Glucose + Maltopentaose  (cytoplasm)
   Genes: XNR_4294
   Note: Included by getModelFromHomology

42. Amylomaltase (maltopentaose), EC 2.4.1.25
   Maltose + Maltopentaose => D-Glucose + Maltohexaose  (cytoplasm)
   Genes: XNR_4294
   Note: Included by getModelFromHomology

43. Amylomaltase (maltohexaose), EC 2.4.1.25
   Maltose + Maltohexaose => D-Glucose + Maltoheptaose  (cytoplasm)
   Genes: XNR_4294
   Note: Included by getModelFromHomology

44. Maltodextrin glucosidase (maltoheptaose), EC 3.2.1.20
   H2O + Maltoheptaose => D-Glucose + Maltohexaose  (cytoplasm)
   Genes: XNR_1030 or XNR_4647 or XNR_5447
   Note: Included by getModelFromHomology

45. Maltodextrin glucosidase (maltohexaose), EC 3.2.1.20
   H2O + Maltohexaose => D-Glucose + Maltopentaose  (cytoplasm)
   Genes: XNR_1030 or XNR_4647 or XNR_5447
   Note: Included by getModelFromHomology

46. Maltodextrin glucosidase (maltopentaose), EC 3.2.1.20, 3.2.1.74
   H2O + Maltopentaose => D-Glucose + Maltotetraose  (cytoplasm)
   Genes: XNR_1030 or XNR_4647 or XNR_5447
   Note: Included by getModelFromHomology

47. Maltodextrin glucosidase (maltotetraose)
   H2O + Maltotetraose => D-Glucose + Maltotriose  (cytoplasm)
   Genes: XNR_1030 or XNR_4647 or XNR_5447
   Note: Included by getModelFromHomology

48. Maltodextrin glucosidase (maltotriose), EC 3.2.1.20
   H2O + Maltotriose => D-Glucose + Maltose  (cytoplasm)
   Genes: XNR_1030 or XNR_4647 or XNR_5447
   Note: Included by getModelFromHomology

49. maltose O-acetyltransferase, EC 2.3.1.79
   Acetyl-CoA + Maltose <=> Acetyl-maltose + Coenzyme A  (cytoplasm)
   Genes: XNR_5781
   Note: Included by getModelFromHomology

50. UDPglucose 4-epimerase, EC 5.1.3.2
   UDPglucose <=> UDPgalactose  (cytoplasm)
   Genes: XNR_1878 or XNR_2077 or XNR_2446 or XNR_3523
   Note: Included by getModelFromHomology

51. gluconokinase, EC 2.7.1.12
   ATP + D-Gluconate => 6-Phospho-D-gluconate + ADP + H+  (cytoplasm)
   Genes: XNR_5146
   Note: Included by getModelFromHomology

52. hydroxypyruvate isomerase, EC 5.3.1.22
   Hydroxypyruvate <=> 2-Hydroxy-3-oxopropanoate  (cytoplasm)
   Genes: XNR_0638
   Note: Included by getModelFromHomology

53. tartronate semialdehyde reductase, EC 1.1.1.60
   2-Hydroxy-3-oxopropanoate + H+ + Nicotinamide adenine dinucleotide - reduced => (R)-Glycerate + Nicotinamide adenine dinucleotide  (cytoplasm)
   Genes: XNR_0639
   Note: Included by getModelFromHomology

54. hydroxypyruvate reductase;hydroxypyruvate reductase Me (NADH), EC 1.1.1.81
   H+ + Hydroxypyruvate + Nicotinamide adenine dinucleotide - reduced => (R)-Glycerate + Nicotinamide adenine dinucleotide  (cytoplasm)
   Genes: XNR_2654
   Note: Included by getModelFromHomology

55. hydroxypyruvate reductase;hydroxypyruvate reductase Me (NADPH), EC 1.1.1.81
   H+ + Hydroxypyruvate + Nicotinamide adenine dinucleotide phosphate - reduced => (R)-Glycerate + Nicotinamide adenine dinucleotide phosphate  (cytoplasm)
   Genes: XNR_2654
   Note: Included by getModelFromHomology

56. methylmalonyl-CoA mutase, EC 5.4.99.2
   Succinyl-CoA <=> (R)-Methylmalonyl-CoA  (cytoplasm)
   Genes: (XNR_3858 and XNR_0457) or XNR_1417 or XNR_4665 or (XNR_3858 and XNR_0457) or XNR_1417 or XNR_4665 or (XNR_3858 and XNR_0457) or XNR_1417 or XNR_4665 or (XNR_3858 and XNR_0457) or XNR_1417 or XNR_4665
   Note: Included by getModelFromHomology

57. methylmalonyl-CoA epimerase, EC 5.1.99.1
   (R)-Methylmalonyl-CoA <=> (S)-Methylmalonyl-CoA  (cytoplasm)
   Genes: XNR_1439
   Note: Included by getModelFromHomology

58. D-mannonate dehydratase, EC 4.2.1.8
   D-mannonate => 2-Dehydro-3-deoxy-D-gluconate + H2O  (cytoplasm)
   Genes: XNR_5718
   Note: Included by getModelFromHomology

59. 2-dehydro-3-deoxygluconokinase, EC 2.7.1.45
   2-Dehydro-3-deoxy-D-gluconate + ATP => 2-Dehydro-3-deoxy-D-gluconate 6-phosphate + ADP + H+  (cytoplasm)
   Genes: XNR_4070
   Note: Included by getModelFromHomology

60. 3-oxo-5,6-dehydrosuberyl-CoA thiolase, EC 2.3.1.223
   3-oxo-5,6-dehydrosuberyl-CoA + Coenzyme A => 2,3-dehydroadipyl-CoA + Acetyl-CoA  (cytoplasm)
   Genes: (XNR_1659 and XNR_0217) or XNR_1438 or XNR_2158 or (XNR_1659 and XNR_0217) or XNR_0766 or XNR_1987 or XNR_2158 or (XNR_1659 and XNR_1987) or XNR_2158 or (XNR_1659 and XNR_0217) or XNR_0301 or XNR_2158
   Note: Included by getModelFromHomology

61. 2,3-dehydroadipyl-CoA hydratase, EC 4.2.1.17
   2,3-dehydroadipyl-CoA + H2O <=> (3S)-3-Hydroxyadipyl-CoA  (cytoplasm)
   Genes: XNR_0300 or XNR_2271
   Note: Included by getModelFromHomology

62. 3-hydroxyadipyl-CoA dehydrogenase (NAD+), EC 1.1.1.35, 1.1.1.157
   (3S)-3-Hydroxyadipyl-CoA + Nicotinamide adenine dinucleotide <=> H+ + Nicotinamide adenine dinucleotide - reduced + 3-Oxoadipyl-CoA  (cytoplasm)
   Genes: XNR_0300 or XNR_0454 or XNR_1452 or XNR_5241
   Note: Included by getModelFromHomology

63. Phosphofructokinase, EC 2.7.1.11, 2.7.1.56, 2.7.1.144
   ATP + D-Tagatose 6-phosphate => ADP + H+ + D-Tagatose 1,6-biphosphate  (cytoplasm)
   Genes: XNR_0027 or XNR_1407 or XNR_2410 or XNR_5592
   Note: Included by getModelFromHomology

64. 2-phosphoglycerate phosphatase;phosphoglycolate phosphatase;, EC 3.1.3.18
   2-phosphoglycolate + H2O => Glycolate + Phosphate  (cytoplasm)
   Genes: XNR_2337
   Note: Included by getModelFromHomology

65. (S)-2-hydroxy-acid oxidase, EC 1.1.3.15
   Glycolate + Ubiquinone => Glyoxylate + ubiquinol-8  (cytoplasm)
   Genes: XNR_1799
   Note: Included by getModelFromHomology

66. Glycolate oxidase
   Glycolate + Menaquinone 9 => Glyoxylate + Menaquinol 9  (cytoplasm)
   Genes: XNR_1799
   Note: Included by getModelFromHomology

67. phosphomannomutase, EC 5.4.2.8
   D-Mannose 1-phosphate <=> D-Mannose 6-phosphate  (cytoplasm)
   Genes: XNR_1914 or XNR_4011 or XNR_5456
   Note: Included by getModelFromHomology

68. phosphopentomutase, EC 5.4.2.2
   alpha-D-Ribose 1-phosphate <=> alpha-D-Ribose 5-phosphate  (cytoplasm)
   Genes: XNR_5582
   Note: Included by getModelFromHomology

69. 3-phenylpropionate dioxygenase, EC 1.14.12.19
   H+ + Nicotinamide adenine dinucleotide - reduced + O2 + 3-phenylpropanoate => 3-(5,6-dihydroxycyclohexa-1,3-dien-1-yl)propanoate + Nicotinamide adenine dinucleotide  (cytoplasm)
   Genes: XNR_0761 or XNR_4478 or XNR_4772 or XNR_4939
   Note: Included by getModelFromHomology

70. Phosphate acetyltransferase, EC 2.3.1.8
   Phosphate + Propanoyl-CoA <=> Coenzyme A + Propanoyl phosphate  (cytoplasm)
   Genes: XNR_1408
   Note: Included by getModelFromHomology

71. Propionate kinase, EC 2.7.2.1
   ADP + Propanoyl phosphate => ATP + Propionate (n-C3:0)  (cytoplasm)
   Genes: XNR_1409
   Note: Included by getModelFromHomology

72. ribokinase, EC 2.7.1.15
   ATP + D-Ribose => ADP + H+ + alpha-D-Ribose 5-phosphate  (cytoplasm)
   Genes: XNR_0371
   Note: Included by getModelFromHomology

73. sucrose hydrolyzing enzyme, EC 3.2.1.20
   H2O + Sucrose => D-Fructose + D-Glucose  (cytoplasm)
   Genes: XNR_1030 or XNR_4647 or XNR_5447
   Note: Included by getModelFromHomology

74. Taurine dioxygenase, EC 1.14.11.17
   2-Oxoglutarate + O2 + Taurine => Aminoacetaldehyde + CO2 + H+ + Sulfite + Succinate  (cytoplasm)
   Genes: XNR_5584
   Note: Included by getModelFromHomology

75. xylose isomerase, EC 5.3.1.5
   D-Xylose <=> D-Xylulose  (cytoplasm)
   Genes: XNR_0195
   Note: Included by getModelFromHomology

76. xylulokinase, EC 2.7.1.17
   ATP + D-Xylulose => ADP + H+ + D-Xylulose 5-phosphate  (cytoplasm)
   Genes: XNR_0196 or XNR_4472
   Note: Included by getModelFromHomology

77. L-idonate 5-dehydrogenase, EC 1.1.1.264
   5-Dehydro-D-gluconate + H+ + Nicotinamide adenine dinucleotide - reduced <=> L-Idonate + Nicotinamide adenine dinucleotide  (cytoplasm)
   Genes: XNR_0972
   Note: Included for functional fructose metabolism

78. L-idonate 5-dehydrogenase (NADP), EC 1.1.1.264
   5-Dehydro-D-gluconate + H+ + Nicotinamide adenine dinucleotide phosphate - reduced <=> L-Idonate + Nicotinamide adenine dinucleotide phosphate  (cytoplasm)
   Genes: XNR_0972
   Note: Included for functional fructose metabolism

79. 3-methyl-2-oxobutanoate dehydrogenase (lipoamide), EC 1.2.7.7
   4-Methyl-2-oxopentanoate + Coenzyme A + 2 Oxidized ferredoxin <=> CO2 + 2 Reduced ferredoxin + H+ + Isovaleryl-CoA  (cytoplasm)
   Note: Included for functional fructose metabolism

80. 3-methyl-2-oxobutanoate dehydrogenase (lipoamide), EC 1.2.7.7
   3-Methyl-2-oxobutanoate + Coenzyme A + 2 Oxidized ferredoxin <=> CO2 + 2 Reduced ferredoxin + H+ + Isobutyryl-CoA  (cytoplasm)
   Note: Included for functional fructose metabolism

81. 3-methyl-2-oxobutanoate dehydrogenase (lipoamide), EC 1.2.7.7
   (S)-3-Methyl-2-oxopentanoate + Coenzyme A + 2 Oxidized ferredoxin <=> 2-Methylbutanoyl-CoA + CO2 + 2 Reduced ferredoxin + H+  (cytoplasm)
   Note: Included for functional fructose metabolism

82. acyl-CoA dehydrogenase (Isovaleryl-CoA), EC 1.3.8.7
   Flavin adenine dinucleotide oxidized + Isovaleryl-CoA => 3-Methylbut-2-enoyl-CoA + Flavin adenine dinucleotide reduced  (cytoplasm)
   Genes: XNR_0302 or XNR_4214 or XNR_5133
   Note: Included by getModelFromHomology

Subsystem: Alternate Carbon Metabolism